EC 2.1.2.1: glycine hydroxymethyltransferase (part 2 of 2)

Other names: serine aldolase; serine hydroxymethylase; serine hydroxymethyltransferase; threonine aldolase
Class: Transferases (EC 2.-.-.-) > Transferring one-carbon groups (EC 2.1.-.-) > Hydroxymethyl-, formyl- and related transferases (EC 2.1.2.-)
Reaction catalysed:
- (6R)-5,10-methylene-5,6,7,8-tetrahydrofolate + glycine + H2O = (6S)-5,6,7,8-tetrahydrofolate + L-serine
Rhea reactions: (6R)-5,10-methylene-5,6,7,8-tetrahydrofolate + glycine + H2O = (6S)-5,6,7,8-tetrahydrofolate + L-serine (RHEA:15481); L-threonine = acetaldehyde + glycine (RHEA:19625); (3S)-3-hydroxy-N(6),N(6),N(6)-trimethyl-L-lysine = 4-(trimethylamino)butanal + glycine (RHEA:79695)
Comments:
- Also catalyzes the reaction of glycine with acetaldehyde to form L-threonine, and with 4-trimethylammoniobutanal to form 3-hydroxy-N(6),N(6),N(6)-trimethyl-L-lysine.
Cofactors recorded on its proteins: pyridoxal 5'-phosphate (798)
Pathways recorded on its proteins:
- One-carbon metabolism; tetrahydrofolate interconversion (798)
- Amino-acid biosynthesis; glycine biosynthesis; glycine from L-serine (751)
- Amino-acid degradation (6)

- Leptospira interrogans serogroup Icterohaemorrhagiae serovar Lai (strain 56601): glyA (Q8F6A0)
- Leptospira interrogans serogroup Icterohaemorrhagiae serovar copenhageni (strain Fiocruz L1-130): glyA (Q72PY2)
- Leptothrix cholodnii (strain ATCC 51168 / LMG 8142 / SP-6) (Leptothrix discophora (strain SP-6)): glyA (B1XYE7)
- Leuconostoc citreum (strain KM20): glyA (B1MYF5)
- Leuconostoc mesenteroides subsp. mesenteroides (strain ATCC 8293 / DSM 20343 / BCRC 11652 / CCM 1803 / JCM 6124 / NCDO 523 / NBRC 100496 / NCIMB 8023 / NCTC 12954 / NRRL B-1118 / 37Y): glyA (Q03Y25)
- Levilactobacillus brevis (strain ATCC 367 / BCRC 12310 / CIP 105137 / JCM 1170 / LMG 11437 / NCIMB 947 / NCTC 947) (Lactobacillus brevis): glyA (Q03QY0)
- Ligilactobacillus salivarius (strain UCC118) (Lactobacillus salivarius): glyA (Q1WTR3)
- Limosilactobacillus fermentum (strain NBRC 3956 / LMG 18251) (Lactobacillus fermentum): glyA (B2GAT4)
- Limosilactobacillus reuteri (strain DSM 20016) (Lactobacillus reuteri): glyA (A5VIP9)
- Limosilactobacillus reuteri subsp. reuteri (strain JCM 1112) (Lactobacillus reuteri): glyA (B2G679)
- Listeria innocua serovar 6a (strain ATCC BAA-680 / CLIP 11262): glyA (Q927V4)
- Listeria monocytogenes serotype 4a (strain HCC23): glyA (B8DBH0)
- Listeria monocytogenes serotype 4b (strain CLIP80459): glyA (C1KYV6)
- Listeria monocytogenes serotype 4b (strain F2365): glyA (Q71WN9)
- Listeria monocytogenes serovar 1/2a (strain ATCC BAA-679 / EGD-e): glyA (Q8Y4B2)
- Listeria welshimeri serovar 6b (strain ATCC 35897 / DSM 20650 / CCUG 15529 / CIP 8149 / NCTC 11857 / SLCC 5334 / V8): glyA (A0ALM4)
- Lysinibacillus sphaericus (strain C3-41): glyA (B1HM45)
- Macrococcoides caseolyticum (strain JCSC5402) (Macrococcus caseolyticus): glyA (B9E8F5)
- Magnetococcus marinus (strain ATCC BAA-1437 / JCM 17883 / MC-1): glyA (A0L403)
- Malacoplasma penetrans (strain HF-2) (Mycoplasma penetrans): glyA (Q8EWD1)
- Mannheimia succiniciproducens (strain KCTC 0769BP / MBEL55E): glyA (Q65T08)
- Maricaulis maris (strain MCS10) (Caulobacter maris): glyA (Q0APF8)
- Marinobacter nauticus (strain ATCC 700491 / DSM 11845 / VT8) (Marinobacter aquaeolei): glyA (A1TYW8)
- Marinomonas sp. (strain MWYL1): glyA (A6VXM6)
- Mesomycoplasma hyopneumoniae (strain 232) (Mycoplasma hyopneumoniae): glyA (Q601P7)
- Mesomycoplasma hyopneumoniae (strain 7448) (Mycoplasma hyopneumoniae): glyA (Q4A8E1)
- Mesomycoplasma hyopneumoniae (strain J / ATCC 25934 / NCTC 10110) (Mycoplasma hyopneumoniae): glyA (Q4AAB2)
- Mesoplasma florum (strain ATCC 33453 / NBRC 100688 / NCTC 11704 / L1) (Acholeplasma florum): glyA (Q6F211)
- Mesorhizobium japonicum (strain LMG 29417 / CECT 9101 / MAFF 303099) (Mesorhizobium loti (strain MAFF 303099)): glyA1 (Q983B6), glyA2 (Q98A81)
- Metamycoplasma arthritidis (strain 158L3-1) (Mycoplasma arthritidis): glyA (B3PN94)
- Methanocella arvoryzae (strain DSM 22066 / NBRC 105507 / MRE50): glyA (Q0W3U6)
- Methanosarcina acetivorans (strain ATCC 35395 / DSM 2834 / JCM 12185 / C2A): glyA (Q8TK94)
- Methanosarcina barkeri (strain Fusaro / DSM 804): glyA (Q46A52)
- Methanosarcina mazei (strain ATCC BAA-159 / DSM 3647 / Goe1 / Go1 / JCM 11833 / OCM 88) (Methanosarcina frisia): glyA (Q8PZQ0)
- Methanosphaerula palustris (strain ATCC BAA-1556 / DSM 19958 / E1-9c): glyA (B8GG35)
- Methanospirillum hungatei JF-1 (strain ATCC 27890 / DSM 864 / NBRC 100397 / JF-1): glyA (Q2FLH5)
- Methanothrix thermoacetophila (strain DSM 6194 / JCM 14653 / NBRC 101360 / PT) (Methanosaeta thermophila): glyA (A0B8J6)
- Methylobacillus flagellatus (strain ATCC 51484 / DSM 6875 / VKM B-1610 / KT): glyA (Q1H003)
- Methylobacterium radiotolerans (strain ATCC 27329 / DSM 1819 / JCM 2831 / NBRC 15690 / NCIMB 10815 / 0-1): glyA (B1LZ88)
- Methylobacterium sp. (strain 4-46): glyA (B0UML5)
- Methylococcus capsulatus (strain ATCC 33009 / NCIMB 11132 / Bath): glyA (Q607U4)
- Methylorubrum extorquens (strain ATCC 14718 / DSM 1338 / JCM 2805 / NCIMB 9133 / AM1) (Methylobacterium extorquens): glyA (P50435)
- Methylorubrum extorquens (strain CM4 / NCIMB 13688) (Methylobacterium extorquens): glyA (B7KVA7)
- Methylorubrum extorquens (strain PA1) (Methylobacterium extorquens): glyA (A9VYW6)
- Methylorubrum populi (strain ATCC BAA-705 / NCIMB 13946 / BJ001) (Methylobacterium populi): glyA (B1ZJN1)
- Microcystis aeruginosa (strain NIES-843 / IAM M-2473): glyA (B0JPX8)
- Moorella thermoacetica (strain ATCC 39073 / JCM 9320): glyA (Q2RFW7)
- Mus musculus (Mouse): Shmt1 (P50431), Shmt2 (Q9CZN7)
- Mycobacterium avium (strain 104): glyA (A0QC23)
- Mycobacterium bovis (strain ATCC BAA-935 / AF2122/97): glyA1 (P59953), glyA2 (Q7U2X3)
- Mycobacterium leprae (strain Br4923): glyA (B8ZSH2)
- Mycobacterium leprae (strain TN): glyA (Q9X794)
- Mycobacterium tuberculosis (strain ATCC 25618 / H37Rv): glyA1 (P9WGI9), glyA2 (P9WGI7)
- Mycobacterium tuberculosis (strain CDC 1551 / Oshkosh): glyA1 (P9WGI8), glyA2 (P9WGI6)
- Mycolicibacterium paratuberculosis (strain ATCC BAA-968 / K-10) (Mycobacterium paratuberculosis): glyA (Q73WG1)
- Mycolicibacterium smegmatis (strain ATCC 700084 / mc(2)155) (Mycobacterium smegmatis): glyA (A0R2V7)
- Mycoplasma capricolum subsp. capricolum (strain California kid / ATCC 27343 / NCTC 10154): glyA (Q2ST43)
- Mycoplasma mobile (strain ATCC 43663 / 163K / NCTC 11711) (Mesomycoplasma mobile): glyA (Q6KHH3)
- Mycoplasma mycoides subsp. mycoides SC (strain CCUG 32753 / NCTC 10114 / PG1): glyA (Q6MS85)
- Mycoplasmoides gallisepticum (strain R(low / passage 15 / clone 2)) (Mycoplasma gallisepticum): glyA (Q7NBH8)
- Mycoplasmoides genitalium (strain ATCC 33530 / DSM 19775 / NCTC 10195 / G37) (Mycoplasma genitalium): glyA (P47634)
- Mycoplasmoides pneumoniae (strain ATCC 29342 / M129 / Subtype 1) (Mycoplasma pneumoniae): glyA (P78011)
- Mycoplasmopsis agalactiae (strain NCTC 10123 / CIP 59.7 / PG2) (Mycoplasma agalactiae): glyA (A5IXK9)
- Mycoplasmopsis pulmonis (strain UAB CTIP) (Mycoplasma pulmonis): glyA (Q98QM2)
- Mycoplasmopsis synoviae (strain 53) (Mycoplasma synoviae): glyA (Q4A6A3)
- Myxococcus xanthus (strain DK1622): glyA (Q1D345)
- Natranaerobius thermophilus (strain ATCC BAA-1301 / DSM 18059 / JW/NM-WN-LF): glyA (B2A3H6)
- Natronomonas pharaonis (strain ATCC 35678 / DSM 2160 / CIP 103997 / JCM 8858 / NBRC 14720 / NCIMB 2260 / Gabara) (Halobacterium pharaonis): glyA (Q3IRX5)
- Neisseria gonorrhoeae: glyA (Q9XB01)
- Neisseria gonorrhoeae (strain ATCC 700825 / FA 1090): glyA (Q5F8C0)
- Neisseria gonorrhoeae (strain NCCP11945): glyA (B4RLC9)
- Neisseria meningitidis serogroup A / serotype 4A (strain DSM 15465 / Z2491): glyA (Q9XAY7)
- Neisseria meningitidis serogroup B (strain ATCC BAA-335 / MC58): glyA (P56990)
- Neisseria meningitidis serogroup C (strain 053442): glyA (A9LYX4)
- Neisseria meningitidis serogroup C / serotype 2a (strain ATCC 700532 / DSM 15464 / FAM18): glyA (Q9XAZ1)
- Neurospora crassa (strain ATCC 24698 / 74-OR23-1A / CBS 708.71 / DSM 1257 / FGSC 987): for (P34898), cbs-2 (Q7S5N8)
- Nitratidesulfovibrio vulgaris (strain ATCC 29579 / DSM 644 / CCUG 34227 / NCIMB 8303 / VKM B-1760 / Hildenborough) (Desulfovibrio vulgaris): glyA (Q72CT0)
- Nitratidesulfovibrio vulgaris (strain DP4) (Desulfovibrio vulgaris): glyA (A1VEK5)
- Nitratidesulfovibrio vulgaris (strain DSM 19637 / Miyazaki F) (Desulfovibrio vulgaris): glyA (B8DJF7)
- Nitratiruptor sp. (strain SB155-2): glyA (A6Q478)
- Nitrobacter hamburgensis (strain DSM 10229 / NCIMB 13809 / X14): glyA (Q1QMB9)
- Nitrobacter winogradskyi (strain ATCC 25391 / DSM 10237 / CIP 104748 / NCIMB 11846 / Nb-255): glyA (Q3SRV3)
- Nitrosococcus oceani (strain ATCC 19707 / BCRC 17464 / JCM 30415 / NCIMB 11848 / C-107): glyA (Q3J9K8)
- Nitrosomonas europaea (strain ATCC 19718 / CIP 103999 / KCTC 2705 / NBRC 14298): glyA (Q82UP9)
- Nitrosomonas eutropha (strain DSM 101675 / C91 / Nm57): glyA (Q0AFT6)
- Nitrosospira multiformis (strain ATCC 25196 / NCIMB 11849 / C 71): glyA (Q2YD58)
- Nocardia farcinica (strain IFM 10152): glyA (Q5YQ76)
- Nostoc punctiforme (strain ATCC 29133 / PCC 73102): glyA (B2J2A2)
- Nostoc sp. (strain PCC 7120 / SAG 25.82 / UTEX 2576): glyA (Q8YMW8)
- Novosphingobium aromaticivorans (strain ATCC 700278 / DSM 12444 / CCUG 56034 / CIP 105152 / NBRC 16084 / F199): glyA (Q2G646)
- Oceanobacillus iheyensis (strain DSM 14371 / CIP 107618 / JCM 11309 / KCTC 3954 / HTE831): glyA (Q8EM73)
- Oenococcus oeni (strain ATCC BAA-331 / PSU-1): glyA (Q04FR7)
- Oleidesulfovibrio alaskensis (strain ATCC BAA-1058 / DSM 17464 / G20) (Desulfovibrio alaskensis): glyA (Q30YL7)
- Onion yellows phytoplasma (strain OY-M): glyA (Q6YR37)
- Opitutus terrae (strain DSM 11246 / JCM 15787 / PB90-1): glyA (B1ZZW8)
- Orientia tsutsugamushi (strain Boryong) (Rickettsia tsutsugamushi): glyA (A5CCC4)
- Orientia tsutsugamushi (strain Ikeda) (Rickettsia tsutsugamushi): glyA (B3CTZ1)
- Oryctolagus cuniculus (Rabbit): SHMT1 (P07511), SHMT2 (P14519)
- Ovis aries (Sheep): SHMT1 (P35623)
- Parabacteroides distasonis (strain ATCC 8503 / DSM 20701 / CIP 104284 / JCM 5825 / NCTC 11152): glyA (A6LBG7)
- Paracidovorax citrulli (strain AAC00-1) (Acidovorax citrulli): glyA (A1TRH1)
- Paracoccus denitrificans (strain Pd 1222): glyA (A1B0I7)
- Paramagnetospirillum magneticum (strain ATCC 700264 / AMB-1) (Magnetospirillum magneticum): glyA (Q2W4T2)
- Parasynechococcus marenigrum (strain WH8102): glyA (Q7U9J7)
- Pasteurella multocida (strain Pm70): glyA (P57830)
- Pectobacterium atrosepticum (strain SCRI 1043 / ATCC BAA-672) (Erwinia carotovora subsp. atroseptica): glyA1 (Q6D246), glyA2 (Q6CZV5)
- Pediococcus pentosaceus (strain ATCC 25745 / CCUG 21536 / LMG 10740 / 183-1w): glyA (Q03EK4)
- Pelagibacter ubique (strain HTCC1062): glyA (Q4FLT4)
- Pelobacter propionicus (strain DSM 2379 / NBRC 103807 / OttBd1): glyA (A1APU0)
- Pelodictyon phaeoclathratiforme (strain DSM 5477 / BU-1): glyA (B4SE31)
- Pelotomaculum thermopropionicum (strain DSM 13744 / JCM 10971 / SI): glyA (A5CYB7)
- Persephonella marina (strain DSM 14350 / EX-H1): glyA (C0QQE4)
- Petrotoga mobilis (strain DSM 10674 / SJ95): glyA (A9BIK8)
- Phenylobacterium zucineum (strain HLK1): glyA (B4RB35)
- Phocaeicola vulgatus (strain ATCC 8482 / DSM 1447 / JCM 5826 / CCUG 4940 / NBRC 14291 / NCTC 11154) (Bacteroides vulgatus): glyA (A6L5K3)
- Photobacterium profundum (strain SS9): glyA1 (Q6LU17), glyA2 (Q6LHN7)
- Photorhabdus laumondii subsp. laumondii (strain DSM 15139 / CIP 105565 / TT01) (Photorhabdus luminescens subsp. laumondii): glyA (Q7N216)
- Phytoplasma australiense: glyA (B1V975)
- Phytoplasma mali (strain AT): glyA (B3R0G5)
- Pisum sativum (Garden pea) (Lathyrus oleraceus): P34899
- Plasmodium falciparum (isolate 3D7): SHMT (Q8I566)
- Polaromonas naphthalenivorans (strain CJ2): glyA (A1VRC8)
- Polaromonas sp. (strain JS666 / ATCC BAA-500): glyA (Q129K3)
- Polynucleobacter asymbioticus (strain DSM 18221 / CIP 109841 / QLW-P1DMWA-1) (Polynucleobacter necessarius subsp. asymbioticus): glyA (A4SVI6)
- Polynucleobacter necessarius subsp. necessarius (strain STIR1): glyA (B1XTC3)
- Pongo abelii (Sumatran orangutan) (Pongo pygmaeus abelii): SHMT1 (Q5RFK5)
- Porphyromonas gingivalis (strain ATCC 33277 / DSM 20709 / CIP 103683 / JCM 12257 / NCTC 11834 / 2561): glyA (B2RGR2)
- Porphyromonas gingivalis (strain ATCC BAA-308 / W83): glyA (Q7MXW0)
- Prochlorococcus marinus (strain AS9601): glyA (A2BP57)
- Prochlorococcus marinus (strain MIT 9211): glyA (A9BDM9)
- Prochlorococcus marinus (strain MIT 9215): glyA (A8G2R8)
- Prochlorococcus marinus (strain MIT 9301): glyA (A3PAX9)
- Prochlorococcus marinus (strain MIT 9303): glyA (A2CCJ3)
- Prochlorococcus marinus (strain MIT 9312): glyA (Q31CS4)
- Prochlorococcus marinus (strain MIT 9313): glyA (Q7V4U3)
- Prochlorococcus marinus (strain MIT 9515): glyA (A2BUN9)
- Prochlorococcus marinus (strain NATL1A): glyA (A2C090)
- Prochlorococcus marinus (strain NATL2A): glyA (Q46HB6)
- Prochlorococcus marinus (strain SARG / CCMP1375 / SS120): glyA (Q7VDS8)
- Prochlorococcus marinus subsp. pastoris (strain CCMP1986 / NIES-2087 / MED4): glyA (Q7V335)
- Prosthecochloris aestuarii (strain DSM 271 / SK 413): glyA (B4S5Y9)
- Proteus mirabilis (strain HI4320): glyA (B4EZV5)
- Pseudoalteromonas atlantica (strain T6c / ATCC BAA-1087): glyA (Q15WB3)
- Pseudoalteromonas translucida (strain TAC 125): glyA (Q3II23)
- Pseudomonas aeruginosa (strain ATCC 15692 / DSM 22644 / CIP 104116 / JCM 14847 / LMG 12228 / 1C / PRS 101 / PAO1): glyA1 (Q9HTE9), glyA2 (Q9I138), glyA3 (Q9HVI7)
- Pseudomonas fluorescens (strain ATCC BAA-477 / NRRL B-23932 / Pf-5): glyA1 (Q4K5R9), glyA2 (Q4K4P6)
- Pseudomonas fluorescens (strain Pf0-1): glyA1 (Q3KDV1), glyA2 (Q3K6J0), glyA3 (Q3K5K9)
- Pseudomonas putida (strain ATCC 47054 / DSM 6125 / CFBP 8728 / NCIMB 11950 / KT2440): glyA1 (Q88R12), glyA2 (Q88Q27)
- Pseudomonas savastanoi pv. phaseolicola (strain 1448A / Race 6) (Pseudomonas syringae pv. phaseolicola (strain 1448A / Race 6)): glyA1 (Q48DU7), glyA2 (Q48CP3)
- Pseudomonas syringae pv. syringae (strain B728a): glyA1 (Q4ZNH2), glyA2 (Q4ZM83)
- Pseudomonas syringae pv. tomato (strain ATCC BAA-871 / DC3000): glyA1 (Q88AD1), glyA2 (Q87WC1)
- Pseudothermotoga lettingae (strain ATCC BAA-301 / DSM 14385 / NBRC 107922 / TMO) (Thermotoga lettingae): glyA (A8F595)
- Psychrobacter arcticus (strain DSM 17307 / VKM B-2377 / 273-4): glyA (Q4FUZ8)
- Psychrobacter cryohalolentis (strain ATCC BAA-1226 / DSM 17306 / VKM B-2378 / K5): glyA (Q1QE01)
- Psychrobacter sp. (strain PRwf-1): glyA (A5WH82)
- Psychromonas ingrahamii (strain DSM 17664 / CCUG 51855 / 37): glyA (A1SUU0)
- Ralstonia nicotianae (strain ATCC BAA-1114 / GMI1000) (Ralstonia solanacearum): glyA1 (Q8Y1G1), glyA2 (Q8XTQ1)
- Ralstonia pickettii (strain 12J): glyA (B2U7G7)
- Rhizobium etli (strain ATCC 51251 / DSM 11541 / JCM 21823 / NBRC 15573 / CFN 42): glyA (Q2KA25)
- Rhizobium johnstonii (strain DSM 114642 / LMG 32736 / 3841) (Rhizobium leguminosarum bv. viciae): glyA (Q1MIU5)
- Rhizobium meliloti (strain 1021) (Ensifer meliloti) (Sinorhizobium meliloti): glyA1 (Q92QU6), glyA2 (Q92XS8)
- Rhizobium rhizogenes (strain K84 / ATCC BAA-868) (Agrobacterium radiobacter): glyA (B9JCX4)
- Rhizorhabdus wittichii (strain DSM 6014 / CCUG 31198 / JCM 15750 / NBRC 105917 / EY 4224 / RW1) (Sphingomonas wittichii): glyA (A5V5D1)
- Rhodopirellula baltica (strain DSM 10527 / NCIMB 13988 / SH1): glyA (Q7UQN2)
- Rhodopseudomonas palustris (strain ATCC BAA-98 / CGA009): glyA1 (Q6N693), glyA2 (Q6N622)
- Rhodopseudomonas palustris (strain BisA53): glyA (Q07MT9)
- Rhodopseudomonas palustris (strain BisB18): glyA (Q214H7)
- Rhodopseudomonas palustris (strain HaA2): glyA (Q2IWS4)
- Rhodospirillum centenum (strain ATCC 51521 / SW): glyA (B6IMT0)
- Rhodospirillum rubrum (strain ATCC 11170 / ATH 1.1.1 / DSM 467 / LMG 4362 / NCIMB 8255 / S1): glyA1 (Q2RVA2), glyA2 (Q2RTB8)
- Rickettsia africae (strain ESF-5): glyA (C3PLL9)
- Rickettsia akari (strain Hartford): glyA (A8GPR4)
- Rickettsia bellii (strain OSU 85-389): glyA (A8GUH4)
- Rickettsia bellii (strain RML369-C): glyA (Q1RGX5)
- Rickettsia canadensis (strain McKiel): glyA (A8EZU3)
- Rickettsia conorii (strain ATCC VR-613 / Malish 7): glyA (Q92GH7)
- Rickettsia felis (strain ATCC VR-1525 / URRWXCal2) (Rickettsia azadi): glyA (Q4UK96)
- Rickettsia massiliae (strain Mtu5): glyA (A8F2M5)
- Rickettsia peacockii (strain Rustic): glyA (C4K1H9)
- Rickettsia prowazekii (strain Madrid E): glyA (O08370)
- Rickettsia rickettsii (strain Iowa): glyA (B0BV27)
- Rickettsia rickettsii (strain Sheila Smith): glyA (A8GTI9)
- Rickettsia typhi (strain ATCC VR-144 / Wilmington): glyA (Q68W07)
- Rippkaea orientalis (strain PCC 8801 / RF-1) (Cyanothece sp. (strain PCC 8801)): glyA (B7JYG9)
- Roseiflexus castenholzii (strain DSM 13941 / HLO8): glyA (A7NIF2)
- Roseiflexus sp. (strain RS-1): glyA (A5UQB7)
- Ruegeria pomeroyi (strain ATCC 700808 / DSM 15171 / DSS-3) (Silicibacter pomeroyi): glyA1 (Q5LPA8)
- Ruegeria sp. (strain TM1040) (Silicibacter sp.): glyA (Q1GGA4)
- Ruminiclostridium cellulolyticum (strain ATCC 35319 / DSM 5812 / JCM 6584 / H10) (Clostridium cellulolyticum): glyA (B8I2N8)
- Ruthia magnifica subsp. Calyptogena magnifica: glyA (A1AWS2)
- Saccharomyces cerevisiae (strain ATCC 204508 / S288c) (Baker's yeast): SHM2 (P37291), SHM1 (P37292)
- Saccharophagus degradans (strain 2-40 / ATCC 43961 / DSM 17024): glyA (Q21NP8)
- Salinibacter ruber (strain DSM 13855 / M31): glyA (Q2S4G9)
- Salinispora arenicola (strain CNS-205): glyA (A8M1D3)
- Salinispora tropica (strain ATCC BAA-916 / DSM 44818 / JCM 13857 / NBRC 105044 / CNB-440): glyA (A4X6P4)
- Salmonella agona (strain SL483): glyA (B5F1D2)
- Salmonella arizonae (strain ATCC BAA-731 / CDC346-86 / RSK2980): glyA (A9MHI3)
- Salmonella choleraesuis (strain SC-B67): glyA (Q57LF7)
- Salmonella heidelberg (strain SL476): glyA (B4TDC8)
- Salmonella newport (strain SL254): glyA (B4T1D1)
- Salmonella paratyphi A (strain AKU_12601): glyA (B5BAV4)
- Salmonella paratyphi A (strain ATCC 9150 / SARB42): glyA (Q5PII3)
- Salmonella paratyphi B (strain ATCC BAA-1250 / SPB7): glyA (A9N1W0)
- Salmonella paratyphi C (strain RKS4594): glyA (C0PYJ5)
- Salmonella schwarzengrund (strain CVM19633): glyA (B4TRY8)
- Salmonella typhi: glyA1 (P0A2E2), glyA2 (Q8Z2Z9)
- Salmonella typhimurium (strain LT2 / SGSC1412 / ATCC 700720): glyA (P0A2E1)
- Schizosaccharomyces pombe (strain 972 / ATCC 24843) (Fission yeast): SPAC24C9.12c (O13972), shm2 (Q10104)
- Serratia proteamaculans (strain 568): glyA (A8GHZ4)
- Shewanella amazonensis (strain ATCC BAA-1098 / SB2B): glyA (A1S4B5)
- Shewanella baltica (strain OS155 / ATCC BAA-1091): glyA (A3D7D0)
- Shewanella baltica (strain OS185): glyA (A6WR52)
- Shewanella baltica (strain OS195): glyA (A9KYJ6)
- Shewanella baltica (strain OS223): glyA (B8E6W1)
- Shewanella denitrificans (strain OS217 / ATCC BAA-1090 / DSM 15013): glyA (Q12Q48)
- Shewanella frigidimarina (strain NCIMB 400): glyA (Q086C9)
- Shewanella halifaxensis (strain HAW-EB4): glyA (B0TJY5)
- Shewanella loihica (strain ATCC BAA-1088 / PV-4): glyA (A3QC57)
- Shewanella oneidensis (strain ATCC 700550 / JCM 31522 / CIP 106686 / LMG 19005 / NCIMB 14063 / MR-1): glyA (Q8EBN8)
- Shewanella pealeana (strain ATCC 700345 / ANG-SQ1): glyA (A8H1Q0)
- Shewanella piezotolerans (strain WP3 / JCM 13877): glyA (B8CJM7)
- Shewanella putrefaciens (strain CN-32 / ATCC BAA-453): glyA (A4Y966)
- Shewanella sediminis (strain HAW-EB3): glyA (A8FSQ9)
- Shewanella sp. (strain ANA-3): glyA (A0KU60)
- Shewanella sp. (strain MR-4): glyA (Q0HL93)
- Shewanella sp. (strain MR-7): glyA (Q0HXJ6)
- Shewanella sp. (strain W3-18-1): glyA (A1RHD0)
- Shewanella woodyi (strain ATCC 51908 / MS32): glyA (B1KJJ9)
- Shigella boydii serotype 18 (strain CDC 3083-94 / BS512): glyA (B2TXW4)
- Shigella boydii serotype 4 (strain Sb227): glyA (Q31XT6)
- Shigella dysenteriae serotype 1 (strain Sd197): glyA (Q32D21)
- Shigella flexneri: glyA (P0A827)
- Shigella flexneri serotype 5b (strain 8401): glyA (Q0T1W9)
- Shigella sonnei (strain Ss046): glyA (Q3YZ04)
- Shouchella clausii (strain KSM-K16) (Alkalihalobacillus clausii): glyA (Q5WB66)
- Sodalis glossinidius (strain morsitans): glyA (Q2NS25)
- Solanum tuberosum (Potato): P50433
- Solibacter usitatus (strain Ellin6076): glyA (Q01QZ0)
- Sorangium cellulosum (strain So ce56) (Polyangium cellulosum (strain So ce56)): glyA (A9GPH2)
- Sphingopyxis alaskensis (strain DSM 13593 / LMG 18877 / RB2256) (Sphingomonas alaskensis): glyA (Q1GV11)
- Staphylococcus aureus (strain COL): glyA (Q5HE87)
- Staphylococcus aureus (strain JH1): glyA (A6U3J8)
- Staphylococcus aureus (strain JH9): glyA (A5IUQ8)
- Staphylococcus aureus (strain MRSA252): glyA (Q6GEW2)
- Staphylococcus aureus (strain MSSA476): glyA (Q6G7J7)
- Staphylococcus aureus (strain MW2): glyA (P66804)
- Staphylococcus aureus (strain Mu3 / ATCC 700698): glyA (A7X4V7)
- Staphylococcus aureus (strain Mu50 / ATCC 700699): glyA (P66803)
- Staphylococcus aureus (strain N315): glyA (P99091)
- Staphylococcus aureus (strain NCTC 8325 / PS 47): glyA (Q2FWE5)
- Staphylococcus aureus (strain Newman): glyA (A6QIV7)
- Staphylococcus aureus (strain USA300 / TCH1516): glyA (A8YY80)
- Staphylococcus aureus (strain USA300): glyA (Q2FF15)
- Staphylococcus aureus (strain bovine RF122 / ET3-1): glyA (Q2YUJ1)
- Staphylococcus carnosus (strain TM300): glyA (B9DMF3)
- Staphylococcus epidermidis (strain ATCC 12228 / FDA PCI 1200): glyA (Q8CRN3)
- Staphylococcus epidermidis (strain ATCC 35984 / DSM 28319 / BCRC 17069 / CCUG 31568 / BM 3577 / RP62A): glyA (Q5HMB0)
- Staphylococcus haemolyticus (strain JCSC1435): glyA (Q4L7Z4)
- Staphylococcus saprophyticus subsp. saprophyticus (strain ATCC 15305 / DSM 20229 / NCIMB 8711 / NCTC 7292 / S-41): glyA (Q49Z60)
- Stenotrophomonas maltophilia (strain K279a): glyA (B2FNK2)
- Stenotrophomonas maltophilia (strain R551-3): glyA (B4SJB0)
- Streptococcus agalactiae serotype III (strain NEM316): glyA (Q8E5C6)
- Streptococcus agalactiae serotype Ia (strain ATCC 27591 / A909 / CDC SS700): glyA (Q3K122)
- Streptococcus agalactiae serotype V (strain ATCC BAA-611 / 2603 V/R): glyA (Q8DZM7)
- Streptococcus equi subsp. equi (strain 4047): glyA (C0M6L7)
- Streptococcus equi subsp. zooepidemicus (strain H70): glyA (C0MF11)
- Streptococcus equi subsp. zooepidemicus (strain MGCS10565): glyA (B4U313)
- Streptococcus gordonii (strain Challis / ATCC 35105 / BCRC 15272 / CH1 / DL1 / V288): glyA (A8AXC8)
- Streptococcus mutans serotype c (strain ATCC 700610 / UA159): glyA (Q8DU67)
- Streptococcus pneumoniae (strain 70585): glyA (C1C6Z9)
- Streptococcus pneumoniae (strain ATCC 700669 / Spain 23F-1): glyA (B8ZPH5)
- Streptococcus pneumoniae (strain ATCC BAA-255 / R6): glyA (Q8DPZ0)
- Streptococcus pneumoniae (strain CGSP14): glyA (B2IPI0)
- Streptococcus pneumoniae (strain Hungary19A-6): glyA (B1IBI3)
- Streptococcus pneumoniae (strain JJA): glyA (C1CE16)
- Streptococcus pneumoniae (strain P1031): glyA (C1CKA2)
- Streptococcus pneumoniae (strain Taiwan19F-14): glyA (C1CRE4)
- Streptococcus pneumoniae serotype 19F (strain G54): glyA (B5E4E3)
- Streptococcus pneumoniae serotype 2 (strain D39 / NCTC 7466): glyA (Q04KR0)
- Streptococcus pneumoniae serotype 4 (strain ATCC BAA-334 / TIGR4): glyA (Q97R16)
- Streptococcus pyogenes serotype M1: glyA (Q99ZP1)
- Streptococcus pyogenes serotype M12 (strain MGAS2096): glyA (Q1JBR5)
- Streptococcus pyogenes serotype M12 (strain MGAS9429): glyA (Q1JLP8)
- Streptococcus pyogenes serotype M18 (strain MGAS8232): glyA (Q8P122)
- Streptococcus pyogenes serotype M2 (strain MGAS10270): glyA (Q1JGU8)
- Streptococcus pyogenes serotype M28 (strain MGAS6180): glyA (Q48TK6)
- Streptococcus pyogenes serotype M3 (strain ATCC BAA-595 / MGAS315): glyA (P0DF70)
- Streptococcus pyogenes serotype M3 (strain SSI-1): glyA (P0DF71)
- Streptococcus pyogenes serotype M4 (strain MGAS10750): glyA (Q1J6L7)
- Streptococcus pyogenes serotype M49 (strain NZ131): glyA (B5XLJ2)
- Streptococcus pyogenes serotype M5 (strain Manfredo): glyA (A2REH5)
- Streptococcus pyogenes serotype M6 (strain ATCC BAA-946 / MGAS10394): glyA (Q5XC65)
- Streptococcus sanguinis (strain SK36): glyA (A3CN08)
- Streptococcus suis (strain 05ZYH33): glyA (A4VUM9)
- Streptococcus suis (strain 98HAH33): glyA (A4W0W9)
- Streptococcus thermophilus (strain ATCC BAA-250 / LMG 18311): glyA (Q5M4W1)
- Streptococcus thermophilus (strain ATCC BAA-491 / LMD-9): glyA (Q03L77)
- Streptococcus thermophilus (strain CNRZ 1066): glyA (Q5M0B4)
- Streptococcus uberis (strain ATCC BAA-854 / 0140J): glyA (B9DS48)
- Streptomyces avermitilis (strain ATCC 31267 / DSM 46492 / JCM 5070 / NBRC 14893 / NCIMB 12804 / NRRL 8165 / MA-4680): glyA (Q82JI0)
- Streptomyces coelicolor (strain ATCC BAA-471 / A3(2) / M145): glyA (O86565)
- Streptomyces griseus subsp. griseus (strain JCM 4626 / CBS 651.72 / NBRC 13350 / KCC S-0626 / ISP 5235): glyA (B1VZY7)
- Stutzerimonas stutzeri (strain A1501) (Pseudomonas stutzeri): glyA (A4VI36)
- Sulfurihydrogenibium sp. (strain YO3AOP1): glyA (B2V9M1)
- Sulfurimonas denitrificans (strain ATCC 33889 / DSM 1251) (Thiomicrospira denitrificans (strain ATCC 33889 / DSM 1251)): glyA1 (Q30R29), glyA2 (Q30P60)
- Sulfurovum sp. (strain NBC37-1): glyA (A6Q7H8)
- Symbiobacterium thermophilum (strain DSM 24528 / JCM 14929 / IAM 14863 / T): glyA (Q67N41)
- Synechococcus elongatus (strain ATCC 33912 / PCC 7942 / FACHB-805) (Anacystis nidulans R2): glyA (Q31RK5)
- Synechococcus sp. (strain ATCC 27144 / PCC 6301 / SAUG 1402/1) (Anacystis nidulans): glyA (Q5N2P9)
- Synechococcus sp. (strain CC9311): glyA (Q0IDD8)
- Synechococcus sp. (strain CC9605): glyA (Q3AN03)
- Synechococcus sp. (strain CC9902): glyA (Q3AW18)
- Synechococcus sp. (strain JA-2-3B'a(2-13)) (Cyanobacteria bacterium Yellowstone B-Prime): glyA (Q2JI36)
- Synechococcus sp. (strain JA-3-3Ab) (Cyanobacteria bacterium Yellowstone A-Prime): glyA (Q2JT50)
- Synechococcus sp. (strain RCC307): glyA (A5GWH2)
- Synechococcus sp. (strain WH7803): glyA (A5GIG4)
- Synechocystis sp. (strain ATCC 27184 / PCC 6803 / Kazusa): glyA (P77962)
- Syntrophobacter fumaroxidans (strain DSM 10017 / MPOB): glyA (A0LI16)
- Syntrophomonas wolfei subsp. wolfei (strain DSM 2245B / Goettingen): glyA (Q0AUC3)
- Syntrophotalea carbinolica (strain DSM 2380 / NBRC 103641 / GraBd1) (Pelobacter carbinolicus): glyA (Q3A4L9)
- Syntrophus aciditrophicus (strain SB): glyA (Q2LQM6)
- Teredinibacter turnerae (strain ATCC 39867 / T7901): glyA (C5BS91)
- Thermoanaerobacter pseudethanolicus (strain ATCC 33223 / 39E) (Clostridium thermohydrosulfuricum): glyA (B0K742)
- Thermoanaerobacter sp. (strain X514): glyA (B0K631)
- Thermobifida fusca (strain YX): glyA (Q47MD6)
- Thermodesulfovibrio yellowstonii (strain ATCC 51303 / DSM 11347 / YP87): glyA (B5YFZ0)
- Thermomicrobium roseum (strain ATCC 27502 / DSM 5159 / P-2): glyA (B9KZ44)
- Thermosipho africanus (strain TCF52B): glyA (B7IHE6)
- Thermosipho melanesiensis (strain DSM 12029 / CIP 104789 / BI429): glyA (A6LKU9)
- Thermosynechococcus vestitus (strain NIES-2133 / IAM M-273 / BP-1): glyA (Q8DH33)
- Thermotoga maritima (strain ATCC 43589 / DSM 3109 / JCM 10099 / NBRC 100826 / MSB8): glyA (Q9WZH9)
- Thermotoga neapolitana (strain ATCC 49049 / DSM 4359 / NBRC 107923 / NS-E): glyA (B9KAQ7)
- Thermotoga petrophila (strain ATCC BAA-488 / DSM 13995 / JCM 10881 / RKU-1): glyA (A5IJ65)
- Thermotoga sp. (strain RQ2): glyA (B1L7Y6)
- Thermus thermophilus (strain ATCC 27634 / DSM 579 / HB8): glyA (Q5SI56)
- Thermus thermophilus (strain ATCC BAA-163 / DSM 7039 / HB27): glyA (Q72IH2)
- Thiobacillus denitrificans (strain ATCC 25259 / T1): glyA (Q3SGX5)
- Tolumonas auensis (strain DSM 9187 / NBRC 110442 / TA 4): glyA (C4LAE6)
- Treponema pallidum (strain DSM 117211 / Nichols): glyA (O83349)
- Trichlorobacter lovleyi (strain ATCC BAA-1151 / DSM 17278 / SZ) (Geobacter lovleyi): glyA (B3E1Z8)
- Trichodesmium erythraeum (strain IMS101): glyA (Q111H1)
- Trichormus variabilis (strain ATCC 29413 / PCC 7937) (Anabaena variabilis): glyA (Q3MBD8)
- Tropheryma whipplei (strain TW08/27) (Whipple's bacillus): glyA (P66806)
- Tropheryma whipplei (strain Twist) (Whipple's bacillus): glyA (P66805)
- Variovorax paradoxus (strain S110): glyA (C5CPY0)
- Verminephrobacter eiseniae (strain EF01-2): glyA (A1WQP4)
- Vesicomyosocius okutanii subsp. Calyptogena okutanii (strain HA): glyA (A5CWI3)
- Vibrio cholerae serotype O1 (strain ATCC 39315 / El Tor Inaba N16961): glyA1 (Q9KTG1), glyA2 (Q9KMP4)
- Vibrio parahaemolyticus serotype O3:K6 (strain RIMD 2210633): glyA1 (Q87RR2), glyA2 (Q87I03)
- Vibrio vulnificus (strain CMCP6): glyA1 (Q8DFC9), glyA2 (Q8D7G5)
- Vibrio vulnificus (strain YJ016): glyA1 (Q7MN19), glyA2 (Q7MEH7)
- Wigglesworthia glossinidia brevipalpis: glyA (Q8D253)
- Wolbachia pipientis subsp. Culex pipiens (strain wPip): glyA (B3CM26)
- Wolbachia pipientis wMel: glyA (Q73GC3)
- Wolbachia sp. subsp. Brugia malayi (strain TRS): glyA (Q5GTS7)
- Wolbachia sp. subsp. Drosophila simulans (strain wRi): glyA (C0R4C7)
- Wolinella succinogenes (strain ATCC 29543 / DSM 1740 / CCUG 13145 / JCM 31913 / LMG 7466 / NCTC 11488 / FDC 602W) (Vibrio succinogenes): glyA (Q7MAR0)
- Xanthomonas campestris pv. campestris (strain 8004): glyA (Q4UQT6)
- Xanthomonas campestris pv. campestris (strain ATCC 33913 / DSM 3586 / NCPPB 528 / LMG 568 / P 25): glyA (Q8PCN4)
- Xanthomonas campestris pv. campestris (strain B100): glyA (B0RVE1)
- Xanthomonas citri pv. citri (strain 306): glyA (Q8PPE3)
- Xanthomonas euvesicatoria pv. vesicatoria (strain 85-10) (Xanthomonas campestris pv. vesicatoria): glyA (Q3BXI8)
- Xanthomonas oryzae pv. oryzae (strain KACC10331 / KXO85): glyA (Q5GW07)
- Xanthomonas oryzae pv. oryzae (strain MAFF 311018): glyA (Q2NZ83)
- Xanthomonas oryzae pv. oryzae (strain PXO99A): glyA (B2SNV6)
- Xylella fastidiosa (strain 9a5c): glyA (Q9PET2)
- Xylella fastidiosa (strain M12): glyA (B0U4K9)
- Xylella fastidiosa (strain M23): glyA (B2I8R0)
- Xylella fastidiosa (strain Temecula1 / ATCC 700964): glyA (Q87AS2)
- Yersinia enterocolitica serotype O:8 / biotype 1B (strain NCTC 13174 / 8081): glyA (A1JKP3)
- Yersinia pestis: glyA (Q8ZCR1)
- Yersinia pestis (strain Pestoides F): glyA (A4TMW4)
- Yersinia pestis bv. Antiqua (strain Angola): glyA (A9R8C1)
- Yersinia pestis bv. Antiqua (strain Antiqua): glyA (Q1C5G0)
- Yersinia pestis bv. Antiqua (strain Nepal516): glyA (Q1CKB8)
- Yersinia pseudotuberculosis serotype I (strain IP32953): glyA (Q667X1)
- Yersinia pseudotuberculosis serotype IB (strain PB1/+): glyA (B2K9S8)
- Yersinia pseudotuberculosis serotype O:1b (strain IP 31758): glyA (A7FFW1)
- Yersinia pseudotuberculosis serotype O:3 (strain YPIII): glyA (B1JRX7)
- Zymomonas mobilis subsp. mobilis (strain ATCC 31821 / ZM4 / CP4): glyA (Q5NN85)
